Reaction: N-hydroxy-L-isoleucine (MNXM3068) + Flavin (MNXM729101) + H2O (WATER) = Reduced flavin (MNXM728242) + L-isoleucine (MNXM728337) + O2 (MNXM735438)
Not balanced or not checked.
Compounds:
- N-hydroxy-L-isoleucine (MNXM3068; chebi:61131), C6H12NO3, charge -1, SMILES CC[C@H](C)[C@H](NO)C(=O)[O-]
- Flavin (MNXM729101; seedM:cpd11630), C12H9N4O2*, charge 0, SMILES [*]N1C2=CC(C)=C(C)C=C2N=C2C(=O)NC(=O)N=C21
- H2O (WATER; mnx:WATER), H2O, charge 0, SMILES [H]O[H]
- Reduced flavin (MNXM728242; seedM:cpd21035), C12H11N4O2*, charge 0, SMILES [*]N1C2=CC(C)=C(C)C=C2NC2C(=O)NC(=O)N=C21
- L-isoleucine (MNXM728337; chebi:58045), C6H13NO2, charge 0, SMILES CC[C@H](C)[C@H]([NH3+])C(=O)[O-]
- O2 (MNXM735438; chebi:15379), O2, charge 0, SMILES O=O

The same reaction in each source database:
- ModelSEED: O2 + L-Isoleucine + Reduced flavin = H2O + 2 H+ + Flavin + 2-(hydroxyamino)-3-methylpentanoate

Names: CYP79D3

Source identifiers: ModelSEED rxn45268
MetaNetX MNXR186201
